Relevant aspects of complement activation and inflammasome activation with their possible interconnection
Dysfunctional adipose tissue and low-grade inflammation in the management of the metabolic syndrome: current practices and future advances. Marleen M. J. van Greevenbroek, et al. F1000Res. 2016;5:F1000 Faculty Rev-2515. PMC5070595, F2

The inflammasome and the complement system can be activated via so-called danger-associated molecular patterns (DAMPS) and pathogen-associated molecular patterns (PAMPS). Activation of the classical, the lectin, and the alternative pathway of complement activation all result in the activation of complement C3. The alternative pathway functions as an amplification route for all pathways of complement activation. Activation of C3 leads to the generation of C3a and the activation of the terminal effector pathway. Activation of the NOD-like receptor family Pyrin domains-containing protein 3 (NLRP3) inflammasome includes the formation of a cytosolic multiprotein complex that activates caspase 1. Caspase 1 cleaves pro-interleukin (IL)-1β into IL-1β. Pharmacological compounds that are used to dampen the effects of inflammasome activation primarily act at the level of IL-1β. In the dotted squares, we have indicated some selected drugs that are already used to target complement and/or inflammasome activation in other diseases. Compstatin inhibits complement activation by binding C3 and interfering with convertase formation and C3 cleavage ; eculizumab binds to complement protein C5, thus inhibiting the formation of C5a and the terminal complement complex C5b-9 . Canakinumab (a neutralizing monoclonal anti-IL-1β), anakinra (an IL-1 receptor antagonist), and rilonacept (a soluble decoy IL-1 receptor) all block the IL-1β effector pathways of inflammasome activation . The intermittent lines indicate the emerging link between activated complement and the NLRP3 inflammasome . Abbreviations: ASC, apoptosis-associated speck-like protein containing a CARD.

Automatic matches of the figure's words to Homo sapiens gene names (unchecked): NLRP3, C3, IL1B
